Caption: A proposed model. The SE ligand, expressed on antigen presenting cells or lymphocytes interacts with cell surface CRT. In DCs this interaction promotes Th17 polarization, which in healthy individuals could be advantageous against pathogens. In RA, due to environmentally-triggered non-genetic changes, the affinity of SE-CRT interaction could increase with resultant aberrant activation of the SE pathway, excessive Th17 polarization and disease development. IL-17 has been previously shown to promote autoimmunity through its effect on many target tissues. In addition to its Th17 polarizing effect through activation of DCs, the SE could conceivably directly activate functional consequences in other cell systems (shown in italics) known to contribute to RA pathogenesis.
Paper: New Insights into the Functional Role of the Rheumatoid Arthritis Shared Epitope. Denise E. de Almeida, et al. FEBS Lett. ;585(23):3619-3626. PMC3153557, F4
Pathway figure: Proposed model
